Organism: Crotalus durissus terrificus
Assembly: Heterotetramer

Components:
1. calcium(2+) (CHEBI:29108), 1 copy
2. Phospholipase A2 homolog crotoxin acid subunit CA, UniProt P08878-PRO_0000022854, 1 copy
3. Phospholipase A2 homolog crotoxin acid subunit CA, UniProt P08878-PRO_0000022856, 1 copy
4. Phospholipase A2 homolog crotoxin acid subunit CA, UniProt P08878-PRO_0000022858, 1 copy
5. Phospholipase A2 crotoxin basic subunit CBc, UniProt P62022, 1 copy

Evidence: biological system reconstruction evidence based on paralogy evidence used in manual assertion (ECO:0005546)
References: PMID 20109480, PMID 21787789, PMID 8513799

Complex: Crotoxin complex, aCA1/2/4-bCA2/3/4-CBc variant
Complex Portal accession: CPX-7301

Class I, beta-neurotoxin, composed of an acidic, non-toxic and non-enzymatic subunit (CA), and a basic, weakly toxic, phospholipase A2 protein (CB). The neurotoxin causes paralysis by both pre- and postsynaptic blocking of acetylcholine signalling. The CA subunit increases the lethal potency of the uncomplexed CB subunit by enabling the toxin to reach the specific protein crotoxin receptor at the neuromuscular junction.

Properties: Class I complex variants, composed of CBb, CBc, CBd with any of the CA isoforms, contain very stable complexes (half-life 10-20 min, Kd = 4.5 nM) of high toxicity and low PLA2 activity. The noncovalent complex is stabilized by numerous hydrophobic contacts, seven intermolecular polar contacts and a chloride binding site. Both the alpha- and beta-chain of CA2 contribute to the buried surface interface with the CB subunit.

Gene Ontology: phospholipase A2 activity (GO:0004623); extracellular region (GO:0005576); toxin activity (GO:0090729)